SMAD4 MH2 Domain Mutants in Cancer

Organism: Homo sapiens
Source: Reactome R-HSA-3311021

Part of: Loss of Function of SMAD4 in Cancer

The MH2 domain of SMAD4 is the most frequently mutated SMAD4 region in cancer. MH2 domain mutations result in the loss of function of SMAD4 by abrogating the formation of transcriptionally active heterotrimers of SMAD4 and TGF-beta receptor complex-activated R-SMADs - SMAD2 and SMAD3 (Shi et al. 1997, Chacko et al. 2001, Chacko et al. 2004, Fleming et al. 2013).
The hotspot MH2 domain amino acid residues that are targeted by missense mutations are Asp351 (D351), Pro356 (P356) and Arg361 (R361). These three hotspot residues map to the L1 loop which is conserved in SMAD2 and SMAD3 and is involved in intermolecular interactions that contribute to the formation of SMAD heterotrimers and homotrimers (Shi et al. 1997, Fleming et al. 2013). Other frequently mutated residues in the MH2 domain of SMAD4 - Ala406 (A406), Lys428 (K428) and Arg515 (R515) - are involved in binding the phosphorylation motif (Ser-Ser-X-Ser) of SMAD2 and SMAD3, with Arg515 in the L3 loop being critical for this interaction (Chacko et al. 2001, Chacko et al. 2004, Fleming et al. 2013).
Evidence (PubMed): 15350224, 9214508, 23139211, 11224571

Steps:

1. SMAD4 MH2 Domain Mutants do not bind phosphorylated SMAD2 and SMAD3
SMAD4 MH2 domain mutants are not able to form heterotrimers with phosphorylated SMAD2 and SMAD3 (Shi et al. 1997, Fleming et al. 2013) and regulate transcription of TGF-beta responsive genes, which leads to aberrant cell differentiation and proliferation even in the presence of tumor suppressive TGF-beta signaling.
The following SMAD4 MH2 domain mutants are annotated as members of the SMAD4 MH2 Domain Mutants set based on functional and structural studies that demonstrated their loss-of-function (LOF):
SMAD4 A406T (Fleming et al. 2013)
SMAD4 D351G (Fleming et al. 2013)
SMAD4 D351H (Shi et al. 1997, Fleming et al. 2013)
SMAD4 D351Y (Fleming et al. 2013)
SMAD4 D351del (Fleming et al. 2013)
SMAD4 K428T (Fleming et al. 2013)
SMAD4 P356L (Fleming et al. 2013)
SMAD4 P356R (Fleming et al. 2013)
SMAD4 R361C (Shi et al. 1997, Fleming et al. 2013)
SMAD4 R361H (Fleming et al. 2013)
SMAD4 R515T (Fleming et al. 2013)
The following SMAD4 MH2 domain missense mutants are annotated as candidate LOF mutants based on their similarity with characterized mutants:
SMAD4 K428R
SMAD4 R361G
SMAD4 R361S
The following SMAD4 MH2 domain nonsense mutants are annotated as candidate LOF mutants based on complete absence or truncation of the MH2 domain (amino acids 323-552):
SMAD4 G30*
SMAD4 E33*
SMAD4 E49*
SMAD4 E53*
SMAD4 Q83*
SMAD4 Y95*
SMAD4 W101*
SMAD4 E108*
SMAD4 Q116*
SMAD4 K122*
SMAD4 R135*
SMAD4 S138*
SMAD4 S144*
SMAD4 L146*
SMAD4 S154*
SMAD4 G168*
SMAD4 S171*
SMAD4 L172*
SMAD4 E175*
SMAD4 S178*
SMAD4 Q183*
SMAD4 Y195*
SMAD4 E205*
SMAD4 Q224*
SMAD4 Q239*
SMAD4 S242*
SMAD4 Q245*
SMAD4 Q248*
SMAD4 Q249*
SMAD4 Q250*
SMAD4 Q256*
SMAD4 Y260*
SMAD4 W268*
SMAD4 Y276*
SMAD4 Q289*
SMAD4 W302*
SMAD4 E307*
SMAD4 Q311*
SMAD4 E321*
SMAD4 Y322*
SMAD4 Y328*
SMAD4 E330*
SMAD4 Q334*
SMAD4 S343*
SMAD4 G352*
SMAD4 G358*
SMAD4 Q366*
SMAD4 E390*
SMAD4 W398*
SMAD4 Q410*
SMAD4 Y412*
SMAD4 E417*
SMAD4 Y430*
SMAD4 L440*
SMAD4 Q442*
SMAD4 C443*
SMAD4 R445*
SMAD4 Q448*
SMAD4 Q455*
SMAD4 G473*
SMAD4 G477*
SMAD4 W509*
SMAD4 G510*
SMAD4 Y513*
SMAD4 R515*
SMAD4 Q516*
SMAD4 E520*
SMAD4 W524*
SMAD4 E526*
SMAD4 Q534*
SMAD4 E538*
Failed reaction: it does not take place, and no products form. Normal inputs: SMAD4 MH2 domain mutants + 2 p-S465,467-SMAD2,p-S423,425-SMAD3
Location: cytosol
Where:
  SMAD4 MH2 domain mutants = any of SMAD4 A406T, SMAD4 D351G, SMAD4 D351H, SMAD4 D351Y, SMAD4 D351del, SMAD4 K428T, SMAD4 P356L, SMAD4 P356R, SMAD4 R361C, SMAD4 R361H, SMAD4 R515T, SMAD4 K428R, SMAD4 R361G, SMAD4 R361S, SMAD4 G30*, SMAD4 E33*, SMAD4 E49*, SMAD4 E53*, SMAD4 Q83*, SMAD4 Y95*, SMAD4 E108*, SMAD4 Q116*, SMAD4 K122*, SMAD4 R135*, SMAD4 S138*, SMAD4 S144*, SMAD4 L146*, SMAD4 G168*, SMAD4 L172*, SMAD4 E175*, SMAD4 Q183*, SMAD4 Y195*, SMAD4 E205*, SMAD4 Q224*, SMAD4 Q239*, SMAD4 Q245*, SMAD4 Q248*, SMAD4 Q249*, SMAD4 Q250*, SMAD4 Q256*, SMAD4 Q289*, SMAD4 E307*, SMAD4 E321*, SMAD4 E330*, SMAD4 G352*, SMAD4 G358*, SMAD4 E390*, SMAD4 E417*, SMAD4 L440*, SMAD4 C443*, SMAD4 G473*, SMAD4 G477*, SMAD4 G510*, SMAD4 R515*, SMAD4 Q516*, SMAD4 E520*, SMAD4 W524*, SMAD4 E526*, SMAD4 E538*, SMAD4 Q311*, SMAD4 Q334*, SMAD4 Q366*, SMAD4 Q410*, SMAD4 Q442*, SMAD4 R445*, SMAD4 Q448*, SMAD4 Q455*, SMAD4 Q534*, SMAD4 S154*, SMAD4 S171*, SMAD4 S178*, SMAD4 S242*, SMAD4 S343*, SMAD4 W101*, SMAD4 W268*, SMAD4 W302*, SMAD4 W398*, SMAD4 Y260*, SMAD4 Y276*, SMAD4 Y322*, SMAD4 Y328*, SMAD4 Y412*, SMAD4 W509*, SMAD4 Y430*, SMAD4 Y513*
  SMAD4 D351del: with Deletion of residues 351 to 351
  p-S465,467-SMAD2,p-S423,425-SMAD3 = any of p-2S-SMAD2, p-2S-SMAD3
  p-2S-SMAD2: with O-phospho-L-serine at 465, O-phospho-L-serine at 467
  p-2S-SMAD3: with O-phospho-L-serine at 423, O-phospho-L-serine at 425
Evidence (PubMed): 9214508, 23139211

Participating genes (3): SMAD2, SMAD3, SMAD4